Pathway figure: Inhibitory Actions of Anti-Müllerian Hormone (AMH) on Ovarian Primordial Follicle Assembly
Paper: Inhibitory Actions of Anti-Müllerian Hormone (AMH) on Ovarian Primordial Follicle Assembly. Eric E. Nilsson, et al. PLoS One. 2011;6(5):e20087. PMC3103528, F5
Text mining of the figure suggests these Homo sapiens genes: SMAD4, BMP3, IFNG, TNF, ROR1, THBS1, SKP1, SP1, DAXX, RHOA, NODAL

Caption: Red boxes – up-regulated, green and white boxes –not affected genes.
